hsa-miR-4423-5p
Homo sapiens, miRTarBase

Content: experimentally tested microRNA to target interactions; genes are those of the organism named

Weak evidence from HITS-CLIP, PMID 19536157 (2):
- NR2F6 (nuclear receptor subfamily 2 group F member 6)
- ZFP30 (ZFP30 zinc finger protein)

Weak evidence from HITS-CLIP, PMID 21572407 (12):
FANCC COL13A1 MED29 ST3GAL1 NCBP2 ACTR5 RRP36 CYB5B XPO5 PNPT1 MAFF RFK

Weak evidence from HITS-CLIP, PMID 23313552 (8):
KCNA7, C5orf15, TRPM7, RUNDC1, C3orf62, VMA12, KIAA1143, ORMDL2

Weak evidence from HITS-CLIP, PMID 23824327 (96):
- CENPM (centromere protein M)
- LRAT (lecithin retinol acyltransferase)
- MRI1 (methylthioribose-1-phosphate isomerase 1)
- DPY19L4 (dpy-19 like 4)
- PLXDC2 (plexin domain containing 2)
- WDR17 (WD repeat domain 17)
- PRR23A (proline rich 23A)
- ELP2 (elongator acetyltransferase complex subunit 2)
- ZNF829 (zinc finger protein 829)
- LRRC2 (leucine rich repeat containing 2)
- ATP6AP1L (ATPase H+ transporting accessory protein 1 like (pseudogene))
- UBE2V2 (ubiquitin conjugating enzyme E2 V2)
- GK5 (glycerol kinase 5)
- ESYT2 (extended synaptotagmin 2)
- GMEB1 (glucocorticoid modulatory element binding protein 1)
- ESF1 (ESF1 nucleolar pre-rRNA processing protein)
- HSD17B12 (hydroxysteroid 17-beta dehydrogenase 12)
- DCTN6 (dynactin subunit 6)
- UBE2G2 (ubiquitin conjugating enzyme E2 G2)
- LRCH3 (leucine rich repeats and calponin homology domain containing 3)
- CYB5D1 (cytochrome b5 domain containing 1)
- PSMD1 (proteasome 26S subunit, non-ATPase 1)
- TIPRL (TOR signaling pathway regulator)
- PDP2 (pyruvate dehydrogenase phosphatase catalytic subunit 2)
- SLC35E3 (solute carrier family 35 member E3)
- PIWIL1 (piwi like RNA-mediated gene silencing 1)
- CDK4 (cyclin dependent kinase 4)
- NIFK (nucleolar protein interacting with the FHA domain of MKI67)
- LILRA2 (leukocyte immunoglobulin like receptor A2)
- TMEM132B (transmembrane protein 132B)
- METTL27 (methyltransferase like 27)
- MTO1 (mitochondrial tRNA translation optimization 1)
- NAA50 (N-alpha-acetyltransferase 50, NatE catalytic subunit)
- COX19 (cytochrome c oxidase assembly factor COX19)
- SLC16A1 (solute carrier family 16 member 1)
- DUSP18 (dual specificity phosphatase 18)
- TEP1 (telomerase associated protein 1)
- SLC35E2B (solute carrier family 35 member E2B)
- RGS9BP (regulator of G protein signaling 9 binding protein)
- ACP6 (acid phosphatase 6, lysophosphatidic)
- KDELR1 (KDEL endoplasmic reticulum protein retention receptor 1)
- UNC13A (unc-13 homolog A)
- CREG2 (cellular repressor of E1A stimulated genes 2)
- GP2 (glycoprotein 2)
- DGKE (diacylglycerol kinase epsilon)
- MTAP (methylthioadenosine phosphorylase)
- TCEANC2 (transcription elongation factor A N-terminal and central domain containing 2)
- MKLN1 (muskelin 1)
- GATAD1 (GATA zinc finger domain containing 1)
- ERVMER34-1 (endogenous retrovirus group MER34 member 1, envelope)
- SMTNL2 (smoothelin like 2)
- GSR (glutathione-disulfide reductase)
- TMCO1 (transmembrane and coiled-coil domains 1)
- POLR2D (RNA polymerase II subunit D)
- CNKSR3 (CNKSR family member 3)
- NFX1 (nuclear transcription factor, X-box binding 1)
- CD226 (CD226 molecule)
- YIPF4 (Yip1 domain family member 4)
- TASL (TLR adaptor interacting with endolysosomal SLC15A4)
- IL2RA (interleukin 2 receptor subunit alpha)
- CCS (copper chaperone for superoxide dismutase)
- PLAAT3 (phospholipase A and acyltransferase 3)
- GBP6 (guanylate binding protein family member 6)
- C1orf50 (chromosome 1 open reading frame 50)
- MCM8 (minichromosome maintenance 8 homologous recombination repair factor)
- TSHZ2 (teashirt zinc finger homeobox 2)
- FIG4 (FIG4 phosphoinositide 5-phosphatase)
- PLEKHS1 (pleckstrin homology domain containing S1)
- RNF170 (ring finger protein 170)
- SLC1A5 (solute carrier family 1 member 5)
- ARHGEF5 (Rho guanine nucleotide exchange factor 5)
- PTCD3 (pentatricopeptide repeat domain 3)
- HYCC2 (hyccin PI4KA lipid kinase complex subunit 2)
- MAPK14 (mitogen-activated protein kinase 14)
- MYH11 (myosin heavy chain 11)
- OLA1 (Obg like ATPase 1)
- IYD (iodotyrosine deiodinase)
- F2RL1 (F2R like trypsin receptor 1)
- RPS6KA5 (ribosomal protein S6 kinase A5)
- BAMBI (BMP and activin membrane bound inhibitor)
- SNAP29 (synaptosome associated protein 29)
- PEX26 (peroxisomal biogenesis factor 26)
- CD300E (CD300e molecule)
- HS3ST1 (heparan sulfate-glucosamine 3-sulfotransferase 1)
- SBNO1 (strawberry notch homolog 1)
- DFFA (DNA fragmentation factor subunit alpha)
- GPR45 (G protein-coupled receptor 45)
- SF3A1 (splicing factor 3a subunit 1)
- RBM23 (RNA binding motif protein 23)
- MRNIP (MRN complex interacting protein)
- TAS2R5 (taste 2 receptor member 5)
- TRUB2 (TruB pseudouridine synthase family member 2)
- IBA57 (iron-sulfur cluster assembly factor IBA57)
- FAM217B (family with sequence similarity 217 member B)
- RBBP4 (RB binding protein 4, chromatin remodeling factor)
- ZBTB7A (zinc finger and BTB domain containing 7A)

Weak evidence from HITS-CLIP, PMID 24906430 (1):
SNX22

Weak evidence from HITS-CLIP, PMID 27418678 (22):
AKAP5 ATP5PB BTBD19 CERS4 CRPPA EXOC3-AS1 LSM10 MAGT1 METTL2B NFKBIB NUP62 NXPE3 PRKAR2A PTPN2 SCIN SLC38A7 SMAGP TKFC WDR82 WEE1 ZNF446 ZNF708

Weak evidence from PAR-CLIP, HITS-CLIP, PMID 21572407 (1):
QNG1

Weak evidence from PAR-CLIP, PMID 20371350 (1):
SIX4

Weak evidence from PAR-CLIP, PMID 21572407 (9):
- CSNK1G3 (casein kinase 1 gamma 3)
- RNF20 (ring finger protein 20)
- ZNF71 (zinc finger protein 71)
- TRAF1 (TNF receptor associated factor 1)
- GNL3 (G protein nucleolar 3)
- AP1S1 (adaptor related protein complex 1 subunit sigma 1)
- PPIC (peptidylprolyl isomerase C)
- KIAA1549 (KIAA1549)
- DEPDC1 (DEP domain containing 1)

Weak evidence from PAR-CLIP, PMID 22012620 (16):
ADCY7, CD1D, CHRNB1, COMMD6, HSPA4L, PRKD2, PRORP, PSD3, RRAGD, SEC14L5, SLC25A16, SLC4A1, TIMM29, TP53INP1, YWHAB, ZNF546

Weak evidence from PAR-CLIP, PMID 22100165 (2):
- LEPROTL1 (leptin receptor overlapping transcript like 1)
- AZIN1 (antizyme inhibitor 1)

Weak evidence from PAR-CLIP, PMID 23446348 (5):
FBXO27 LAYN MAVS MCAM RAB3B

Weak evidence from PAR-CLIP, PMID 23592263 (6):
IFRD1, KLF6, NUCB1, OSBPL10, PIGO, VMP1

Weak evidence from PAR-CLIP, PMID 24398324 (6):
PCSK9 UTP4 AP3B2 ZNF485 PGAM5 NFATC2IP

Weak evidence from PAR-CLIP, PMID 27292025 (23):
- AS3MT (arsenite methyltransferase)
- NUDT3 (nudix hydrolase 3)
- GALNT6 (polypeptide N-acetylgalactosaminyltransferase 6)
- PRPF38A (pre-mRNA processing factor 38A)
- CISD2 (CDGSH iron sulfur domain 2)
- ZNF713 (zinc finger protein 713)
- RPL10A (ribosomal protein L10a)
- ORAI2 (ORAI calcium release-activated calcium modulator 2)
- GPR161 (G protein-coupled receptor 161)
- SACK1F (scaffolding CK1 anchoring protein F)
- PUS10 (pseudouridine synthase 10)
- UROS (uroporphyrinogen III synthase)
- ALOX5AP (arachidonate 5-lipoxygenase activating protein)
- DNAJB4 (DnaJ heat shock protein family (Hsp40) member B4)
- CCDC170 (coiled-coil domain containing 170)
- COQ7 (coenzyme Q7, hydroxylase)
- ZNF154 (zinc finger protein 154)
- GRSF1 (G-rich RNA sequence binding factor 1)
- EMC3 (ER membrane protein complex subunit 3)
- STC2 (stanniocalcin 2)
- SIGLEC6 (sialic acid binding Ig like lectin 6)
- SEC14L4 (SEC14 like lipid binding 4)
- MOGAT3 (monoacylglycerol O-acyltransferase 3)
